PPP2R2C: innate immunity interactions
Curated in InnateDB. Organism: Homo sapiens.

ZNF114 interacts with PPP2R2C (physical association). anti tag coimmunoprecipitation, epithelial cell, embryonic kidney cell line, PMID 26186194